[Glu(-Cys)]n+1-Gly
KEGG compound C02755

Properties
  Formula: C10H17N3O6S(C8H12N2O4S)n

Reactions
  Glutathione + [Glu(-Cys)]n-Gly <=> Glycine + [Glu(-Cys)]n+1-Gly (R03956, EC 2.3.2.15)

Cross-references
  PubChem: 5712
